Organism: Mammalia
Source: CORUM 5.0

Subunits:
1. ESR1
2. Plagl1

Complex: ESR1-Plagl1 complex